Caption: A Polyamine and cysteine metabolic pathway and urea cycle. B Purine metabolism. Red and blue arrows/text indicate increased or decreased metabolite levels in AML cells compared with their CTRL, respectively (|fold change | ≥2, q ≤ 0.05) and in the urine of patients compared with CTRL (p < 0.05). Gray metabolite boxes indicate the ones that were not detected by MS analysis. The schemes report the most relevant metabolites in the pathway according to metabolomic data (ADP adenosine 5′-diphosphate, ADS adenosine, AMP adenosine 5′-monophosphate, ATP adenosine 5′-triphosphate, dcSAM decarboxylated S-adenosylmethionine, GDP guanosine 5′-diphosphate, GMP guanosine 5′-monophosphate, GTP guanosine 5′-triphosphate, GSH reduced glutathione, IMP inosine 5′-monophosphate, MET methionine, MTA 5-methylthioadenosine, SAH S-adenosylhomocysteine, SAM S-adenosylmethionine, XMP xanthosine 5′-monophosphate).
Paper: Integrated genomic-metabolic classification of acute myeloid leukemia defines a subgroup with NPM1 and cohesin/DNA damage mutations. Giorgia Simonetti, et al. Leukemia. 2021;35(10):2813-2826. PMC8478658, F3
Pathway figure: Polyamine, cysteine, and purine metabolic pathways integrating intracellular and biofluid metabolomic data
